Automatic matches of the figure's words to Homo sapiens gene names (unchecked): HMGB1, AR, CGAS
Automatic matches of the figure's words to Mus musculus gene names (unchecked): Hmgb1, Ar, Cgas

Caption: Schematic illustration of the fabrication of DZT and its mechanism for amplifying cGAS‐STING pathway activation
Paper: A Programmable Nanoreactor Orchestrates Cascade of DNA Sensing to Amplify cGAS‐STING Activation for Cancer Immunotherapy. Shuang Liang, et al. Adv Sci (Weinh). 2026 Mar;13(17). PMC13042556, F1
Pathway figure: Programmable Nanoreactor Orchestrates Cascade of DNA Sensing to Amplify cGAS‐STING Activation for Cancer Immunotherapy
